Regulon: nrdR regulon
Species: Escherichia coli str. K-12 substr. MG1655
Database: Abasy Atlas
Regulator gene: b0413, NrdR transcriptional repressor

Repressed targets (9):
- nrdA (b2234), ribonucleoside diphosphate reductase 1, α subunit: strong evidence
- nrdB (b2235), ribonucleoside diphosphate reductase 1, β subunit, ferritin-like: strong evidence
- nrdD (b4238), ribonucleoside-triphosphate reductase: strong evidence
- nrdE (b2675), NrdE: strong evidence
- nrdF (b2676), NrdF: strong evidence
- nrdG (b4237), NrdG: strong evidence
- nrdH (b2673), glutaredoxin-like protein: strong evidence
- nrdI (b2674), flavodoxin involved in dimanganese-tyrosyl radical cofactor maintenance for ribonucleotide reductase: strong evidence
- yfaE (b2236), 2Fe-2S cluster-containing protein involved in diferric-tyrosyl radical cofactor maintenance: strong evidence
